IQUB (IQ motif and ubiquitin domain containing)
Signalling relations curated in SPIKE. Organism: Homo sapiens.

Interacts with: MDFI (Y2H) [PMID 16189514]